A compound

Properties:
  Formula: C20H24O6
  Exact mass: 360.1573
  Mol weight: 360.40

Classification:
  Phytochemical compounds > Terpenoids > Sesquiterpenoids (C15) > Pseudoguaianolide

This compound is Multigilin.
KEGG compound C09514

Cross-references:
  CAS: 64937-25-3
  PubChem: 11705
  ChEBI: 7022
  KNApSAcK: C00003335
  J-GLOBAL: J19.507C
